Nono (MGI:MGI:1855692)
GO-CAM causal activity model. Organism: Mus musculus.

Annotated activities:
- Nono has protein binding; input Rara [physical interaction: PMID 18495661]
Other statements:
- Nono (located in paraspeckles) [sequence orthology: PMID 19217333]